Pathway figure: Proposed model for the role of truncated PPM1D in the ionizing radiation-induced lymphoma
Paper: Truncated PPM1D Prevents Apoptosis in the Murine Thymus and Promotes Ionizing Radiation-Induced Lymphoma. Andra S. Martinikova, et al. Cells. 2020 Sep;9(9):2068. PMC7565556, F4
Automatic matches of the figure's words to Homo sapiens gene names (unchecked): TP53, PPM1D, DDR1, DDR2

Caption: A proposed model for the role of truncated PPM1D in the ionizing radiation-induced lymphoma. Mice carrying wild-type Ppm1d and Tpr53 activate the p53 pathway and DNA damage response upon exposure to ionizing radiation leading to block of the cell proliferation or to apoptosis in the thymus. This protects genome integrity and prevents tumor development (A). A partial loss of the p53 function in Trp53+/− mice suppresses activation of the checkpoint induced by ionizing radiation. This allows continuous cell proliferation in the presence of DNA damage leading to accumulation of the genetic changes and lymphoma development (B). Mice carrying C-terminally truncated Ppm1d fail to fully activate p53 and DNA damage response after exposure to ionizing radiation. In most cases, residual p53 function is sufficient to suppress proliferation and tumor formation. However, a fraction of cells proliferates despite the existing DNA damage which may occasionally result in tumor development (C). Combination of a partial loss of p53 and suppression of its function in Ppm1dT/+Trp53+/− mice allows continuous proliferation in the presence of DNA damage and prevents clearance of damaged cells by apoptosis. As a result, thymic lymphoma develops more frequently in Ppm1dT/+Trp53+/− mice compared to Ppm1dT/+ or Trp53+/− alone (D).
